Reaction: ATP:uridine 5'-phosphotransferase
KEGG reaction R00964

Equation
ATP + Uridine <=> ADP + UMP

Compounds
ATP (C00002, C10H16N5O13P3)
ADP (C00008, C10H15N5O10P2)
UMP (C00105, C9H13N2O9P)
Uridine (C00299, C9H12N2O6)

Substrate-product pairs
ATP / ADP (RC00002)
UMP / Uridine (RC00017)

Pathways
Pyrimidine metabolism (map00240)
Nucleotide metabolism (map01232)

Enzymes
cytidine kinase (EC 2.7.1.213)
uridine/cytidine kinase (EC 2.7.1.48)

Orthologs
uridine kinase (udk, UCK, K00876): human UCKL1, UCK2, UCK1; budding yeast DAS2, URK1; Arabidopsis AT1G26190, UKL3, AT1G73980, UKL2, UKL5, UKL4, UK/UPRT1; E. coli udk

Cross-references
RHEA: 16828
